Candidate Drosophila melanogaster genes, from OCR of the figure and alias matching: krimp, tud, AGO3, aub

Caption: Model for Krimp functions in the ping-pong pathway. Krimp interacts with unmethylated and piRNA-free AGO3 to recruit it to the nuage, where Krimp also interacts transiently with Aub to promote sDMA modification and sense secondary piRNA loading onto AGO3. Aub shuttles between the cytoplasm and nuage. The recognition of target transcripts by the piRNA guide stably recruits Aub to nuage. sDMA-modified AGO3 is released from Krimp, and then initiates the ping-pong cycle with Aub. Sense and antisense piRNAs are indicated in blue and red, respectively.
Paper: Tudor-domain containing proteins act to make the piRNA pathways more robust in Drosophila . Kaoru Sato, et al. Fly (Austin). 2015 Apr-Jun;9(2):86-90. PMC4826119, F2
Pathway figure: Model for Krimp functions in the ping-pong pathway
